Nevo syndrome
KEGG disease H00980
Category: Congenital malformation

Nevo syndrome is a rare autosomal recessive disorder characterized by perinatal overgrowth, joint laxity, kyphosis, muscular hypotonia, wrist drop, spindle shaped fingers, and volar edema.

[Genes]
  PLOD (procollagen-lysine,2-oxoglutarate 5-dioxygenase 1)

[Pathways]
  Lysine degradation (hsa00310)

[Parent group]
  Ehlers-Danlos syndrome kyphoscoliosis type
  Ehlers-Danlos syndrome

[Classification]
  Human diseases in ICD-11 classification > 20 Developmental anomalies > Multiple developmental anomalies or syndromes > LD2C  Overgrowth syndromes

[Cross-references]
  ICD-11: LD2C
  MeSH: C536113
  OMIM: 225400

[References]
  Giunta C et al. Nevo syndrome is allelic to the kyphoscoliotic type of the Ehlers-Danlos syndrome (EDS VIA). Am J Med Genet A 133A:158-64 (2005) PMID:15666309 [description, gene]
  Hilderink BG and Brunner HG. Nevo syndrome. Clin Dysmorphol 4:319-23 (1995) PMID:8574422
